# Exodeoxyribonuclease I (sbcB, b2011, UniProt P04995)

Organism: Escherichia coli K-12 MG1655
EC: 3.1.11.1
General function: RNA phosphodiester bond hydrolysis, exonucleolytic
Specific function: Degrades single-stranded DNA (ssDNA) in a highly processive manner (PubMed:23609540). Also functions as a DNA deoxyribophosphodiesterase that releases deoxyribose-phosphate moieties following the cleavage of DNA at an apurinic/apyrimidinic (AP) site by either an AP endonuclease or AP lyase (PubMed:1329027).

## Gene Ontology
Function: 3'-5'-exoribonuclease activity; DNA catabolic process; DNA repair; exodeoxyribonuclease I activity; magnesium ion binding; nucleic acid phosphodiester bond hydrolysis; RNA phosphodiester bond hydrolysis, exonucleolytic; single-stranded DNA binding